# 1,1-Diethyl-2-hydroxy-2-nitrosohydrazine
KEGG compound C13773
Also called: D-NONOate

Properties
- Formula: C4H10N3O2
- Exact mass: 132.0773
- Mol weight: 132.1411

Cross-references
- CAS: 86831-65-4
- PubChem: 854019
- ChEBI: 77713
- NIKKAJI: J2.520.883H
